HutC regulon
Shewanella sp MR-7, RegPrecise 3

Biological process: Histidine utilization
Effector: cis-Urocanic acid
Regulator family: GntR/Others
Regulator locus tag: Shewmr7_0093
Regulog: HutC - Shewanellaceae
Regulator type: Transcription factor
Regulation mode: repressor
Size: 4 genes in 2 operons
Method: comparative genomics reconstruction; positions are relative to the first gene's start codon

Regulated operons:
Operon hutC-hutU-hutH
  Sites: TAGCTTGTATTTACTTGTAT at -132 (score 5.6); TTACTTGTATATACAAGCTA at -122 (score 6.1)
  hutC (Shewmr7_0093): Histidine utilization repressor, GntR family
  hutU (Shewmr7_0094): Urocanate hydratase (EC 4.2.1.49)
  hutH (Shewmr7_0095): Histidine ammonia-lyase (EC 4.3.1.3)
Operon hutI
  Sites: TAGCTTGTATATACAAGTAA at -95 (score 6.5); ATACAAGTAAATACAAGCTA at -85 (score 4.5)
  hutI (Shewmr7_0092): Imidazolonepropionase (EC 3.5.2.7)
